3-hydroxy-4-methyl-benzoate (cpd34884) in ModelSEED biochemistry

formula C8H7O3, charge -1, mass 151.141; SMILES Cc1ccc(C(=O)[O-])cc1O; InChIKey ZQLCWPXBHUALQC-UHFFFAOYSA-M

Synonyms: 3-hydroxy-4-methyl-benzoic acid

MetaCyc CPD-18274

Formed in:
- H2O + NADP + 3-hydroxy-4-methylbenzaldehyde => NADPH + 2 H+ + 3-hydroxy-4-methyl-benzoate (rxn43096)
Consumed in:
- NADH + O2 + H+ + 3-hydroxy-4-methyl-benzoate => H2O + NAD + 4-methylgentisate (rxn41252, EC 1.14.13.24)